1-naphthol
Homo sapiens, Comparative Toxicogenomics Database, MeSH C029350

1-naphthol analog results in increased activity of protein:
- TRPA1, TRPV3 (PMID 29658714)

1-naphthol binds to protein:
- CYP1A2 (PMID 32278787)

1-naphthol results in decreased activity of protein:
- CYP1A2 (PMID 15916432)

1-naphthol results in decreased expression of mRNA:
- JAG1 (PMID 22989670)

1-naphthol results in increased expression of mRNA:
- NRIP1 (PMID 22989670)

Interactions in context:
- [Pesticides results in increased abundance of 1-naphthol] which results in decreased secretion of BDNF protein (PMID 35292247)
- CYP1A1 protein results in increased abundance of 1-naphthol (PMID 16243959)
- CYP1A2 protein results in increased abundance of 1-naphthol (PMID 16243959)
- CYP1B1 protein results in increased abundance of 1-naphthol (PMID 16243959)
- CYP2A13 protein results in increased abundance of 1-naphthol (PMID 27137136)
- [CYP2A13 protein results in increased oxidation of naphthalene] which results in increased abundance of 1-naphthol (PMID 27137136)
- CYP2A6 protein results in increased abundance of 1-naphthol (PMID 16243959, 27137136)
- [CYP2A6 protein results in increased oxidation of naphthalene] which results in increased abundance of 1-naphthol (PMID 27137136)
- CYP2B6 protein results in increased abundance of 1-naphthol (PMID 16243959)
- CYP2C19 gene SNP affects the reaction [1-naphthol affects the abundance of Dehydroepiandrosterone Sulfate] (PMID 33771511)
- CYP2C19 protein results in increased abundance of 1-naphthol (PMID 16243959)
- CYP2C8 protein results in increased abundance of 1-naphthol (PMID 16243959)
- CYP2C9 protein results in increased abundance of 1-naphthol (PMID 16243959)
- CYP2D6 gene SNP affects the reaction [1-naphthol affects the abundance of Dehydroepiandrosterone Sulfate] (PMID 33771511)
- CYP2D6 protein results in increased abundance of 1-naphthol (PMID 16243959)
- CYP2E1 protein results in increased abundance of 1-naphthol (PMID 16243959)
- CYP3A4 protein results in increased abundance of 1-naphthol (PMID 16243959)
- CYP3A5 protein results in increased abundance of 1-naphthol (PMID 16243959)
- CYP3A7 protein results in increased abundance of 1-naphthol (PMID 16243959)
- 1-naphthol inhibits the reaction [ESR2 protein binds to Estradiol] (PMID 22989670)
- ESR2 protein binds to 1-naphthol (PMID 22989670)
- SULT1A1 protein results in increased sulfation of 1-naphthol (PMID 15684482)
- SULT1A3 protein results in increased sulfation of 1-naphthol (PMID 15684482)
- 1-naphthol binds to and results in decreased activity of THRB protein (PMID 18584933)
- beta-Naphthoflavone promotes the reaction [UGT1A6 protein results in increased glucuronidation of 1-naphthol] (PMID 7646562)
- Diclofenac inhibits the reaction [UGT1A6 protein results in increased glucuronidation of 1-naphthol] (PMID 22265884)
- Indomethacin inhibits the reaction [UGT1A6 protein results in increased glucuronidation of 1-naphthol] (PMID 22265884)
- UGT1A6 protein results in increased glucuronidation of 1-naphthol (PMID 12756209, 22265884, 7646562)
- UGT1A9 protein results in increased glucuronidation of 1-naphthol (PMID 15044611, 18816295)
- UGT2A1 protein results in increased glucuronidation of 1-naphthol (PMID 21164388)
- UGT2B11 protein results in increased glucuronidation of 1-naphthol (PMID 8333863)
- UGT2B15 protein results in increased metabolism of 1-naphthol (PMID 7835232)

Effects on cell and tissue processes:
- 1-naphthol results in decreased flagellated sperm motility, in Spermatozoa (PMID 15579410)
- 1-naphthol results in increased gene expression, in Plasma (PMID 26758679)
- 1-naphthol results in decreased spermatogenesis, in Spermatozoa (PMID 15579410)
